Possible Homo sapiens genes, matched automatically to the figure's text: AIR, ALAD, AIDA

Caption: Alanine pathway in recombinant E. coli XZ132 (Zhang et al., ). (A) Native and recombinant fermentation pathways. The foreign gene, G. stearothermophilus alaD, is shown in red. Solid stars represent deletions of native genes in XZ132. Note that the native biosynthetic route for alanine production is omitted for simplicity. (B) L-alanine yield from 1 mol glucose for strain XZ 132. (C) Coupling of ATP production and growth to NADH oxidation and L-alanine production. Glucose is metabolized to pyruvate, ATP, and NADH. Energy conserved in ATP is utilized for growth and homeostasis, regenerating ADP. NADH is oxidized by alanine formation allowing glycolysis and ATP production to continue.
Paper: Metabolic engineering of microorganisms for L-alanine production. Pingping Liu, et al. J Ind Microbiol Biotechnol. 2022 Mar;49(2):kuab057. PMC9119001, F3
Pathway figure: Metabolic engineering of microorganisms for L-alanine production
